# zaleplon
Type: chemical
Organism: Homo sapiens
Identifier: CHEBI:10102

Targets:
1. zaleplon (chemical) up-regulates the activity of GABA-A (a1-b1-g2) receptor (complex) by chemical activation. PMID 18790874